Flavin reductase (NADPH) (gene BLVRB, UniProt P30043, HMDBP00701, locus 19q13.1-q13.2); also called BVR-B, Biliverdin reductase B, Biliverdin-IX beta-reductase, FLR, FR, GHBP, Green heme-binding protein, NADPH-dependent diaphorase, NADPH-flavin reductase

Organism: Homo sapiens
EC: 1.5.1.30, 1.3.1.-, 2.6.99.-
Location: Cytoplasm
General function: Involved in catalytic activity
Specific function: Broad specificity oxidoreductase that catalyzes the NADPH-dependent reduction of a variety of flavins, such as riboflavin, FAD or FMN, biliverdins, methemoglobin and PQQ (pyrroloquinoline quinone). Contributes to heme catabolism and metabolizes linear tetrapyrroles. Can also reduce the complexed Fe(3+) iron to Fe(2+) in the presence of FMN and NADPH. In the liver, converts biliverdin to bilirubin.
Domains: NmrA (PF05368)

Reactions:
Bilirubin + NAD(P)(+) = Biliverdin + NAD(P)H (experimental data)
reaction R02391 (experimental data)
reaction R02393 (experimental data)
reaction R05707 (experimental data)
reaction R09520 (experimental data)

Associated metabolites:
Heme; Fe2+; NAD; NADP; NADPH; Bilirubin; 3-Deoxy-D-glycero-D-galacto-2-nonulosonic acid; Riboflavin (PMID 14769034, 16544142); Biliverdin; NADH; Riboflavin reduced; Flavin mononucleotide (PMID 17139284, 17016423); Hydrogen Ion; FAD; FADH; Pyrroloquinoline

Pathways:
Porphyrin and chlorophyll metabolism (map00860); Riboflavin metabolism (map00740)

Gene Ontology:
Biological process: small molecule metabolic process; heme catabolic process
Cellular component: cytosol; plasma membrane; nucleus
Function: binding; catalytic activity
Molecular function: nucleotide binding; biliverdin reductase activity; riboflavin reductase (NADPH) activity
Process: metabolic process

References:
PMID 14702039, PMID 15489334, PMID 1286669, PMID 15057824, PMID 8313871, PMID 7929092, PMID 8117274, PMID 8799475, PMID 8280170, PMID 8687377, PMID 10620517, PMID 18241201, PMID 11224564